Pathway figure: Synthetic pathway for the polyphosphazene carrier polymer and its cisplatin conjugate, Polycisplatin
Paper: Design of a Novel Theranostic Nanomedicine (III): Synthesis and Physicochemical Properties of Tumor-Targeting Cisplatin Conjugated to a Hydrophilic Polyphosphazene. Basavaraj R Patil, et al. Int J Nanomedicine. 2020;15:981-990. PMC7024790, S1
